L-asparagine biosynthesis in Mesocricetus auratus (Golden hamster)

Class: Amino-acid biosynthesis

Sub-pathway: L-asparagine from L-aspartate (L-Gln route)
Step 1 of 1: Asparagine synthetase [glutamine-hydrolyzing], gene ASNS, UniProt P17714, EC 3.5.1.2, 6.3.5.4
  L-aspartate + L-glutamine + ATP + H2O => L-asparagine + L-glutamate + AMP + diphosphate + H(+) [RHEA:12228]
  L-glutamine + H2O => L-glutamate + NH4(+) [RHEA:15889]
  L-aspartate + NH4(+) + ATP => L-asparagine + AMP + diphosphate + H(+) [RHEA:11372]
